EGF
Organism: Homo sapiens
Identifier: P01133
Protein name: Pro-epidermal growth factor

Regulation collected from pathway and interaction resources:
EGFR (Epidermal growth factor receptor) activates EGF [AlzPathway, BioGRID, CancerCellMap, CellCall, CellPhoneDB, Cui2007, DIP, HINT, HPMR, HPRD, IntAct, Lit-BM-17, NetPath, PhosphoPoint, Ramilowski2015, SPIKE, Wang; PMID 18270696, 12093292, 26280537, 3494473, 10085134, 10970856, 11684674, 17697999, 18427122, 21822280, 8663535, 12297050, 12620237, 15837620, 15950906, 20837704, 21439278, 23597562, 25453753, 2790960, 28988771, 34846302, 35232398, 36781849, 8413296, 8420971, 9725626, 6289330, 10788520, 15620700, 16274239, 25241761, 30083275, 9135143, 18271526, 19531499, 25080504, 17145710]
GRB2 (Growth factor receptor-bound protein 2) activates EGF [ACSN, HPRD, NetPath, Wang; PMID 17673906, 10973965, 19531499]
CPM (Carboxypeptidase M) acts on EGF [HPRD, HPRD-phos; PMID 7615511, 8796265]
ADAM10 (Disintegrin and metalloproteinase domain-containing protein 10) activates EGF [SIGNOR; PMID 26284334]
ADAM12 (Disintegrin and metalloproteinase domain-containing protein 12) activates EGF [Cui2007, HPRD, Wang; PMID 11786904]
CBL (E3 ubiquitin-protein ligase CBL) activates EGF [NetPath, Wang; PMID 19531499]
CBLB (E3 ubiquitin-protein ligase CBL-B) activates EGF [NetPath, Wang; PMID 19531499]
ERBB2 (Receptor tyrosine-protein kinase erbB-2) acts on EGF [CellCall, HPRD, PhosphoPoint, Ramilowski2015; PMID 12093292]
ERBB3 (Receptor tyrosine-protein kinase erbB-3) acts on EGF [CellCall, HPRD, PhosphoPoint, Ramilowski2015; PMID 12093292]
Signalling regulators without a cited paper, each activates EGF: AP2A1, AP2A2, AP2S1, BLK, EDN1, EDNRA, EPS15, FGR, FYN, HCK, LCK, LDLRAP1, LYN, MAPK1, MAPK3, PICALM, PTPN11, PTPN6, SH3GLB1, SH3GLB2, SH3KBP1, SRC, STAMBP, UBE2D1, UBE2D2, UBE2D3, USP8, UTS2R, YES1 [Wang]
Signalling regulators without a cited paper, each inhibits EGF: CDH1, CTNNA1, CTNNB1, CTNND1, IFNA1, LRIG1, MAP3K1, PAG1, PTPN1, PTPN2, TGFB1 [Wang]; SPRY1 [Cui2007, Wang]
Signalling regulators without a cited paper, each acts on EGF: ERBB4 [CellCall, Ramilowski2015]
SP1 (Transcription factor Sp1) induces transcription of EGF [ExTRI, TRRUST, DoRothEA confidence D; PMID 10973489, 1282800, 12954631, 14518567, 15533438, 18365874, 19853299, 2833511, 3283124, 8943318, 9164849]
AR (Androgen receptor) induces transcription of EGF [ExTRI, HTRIdb; PMID 14662770, 15590903, 17374439, 18212060, 18511414, 18692155, 7522959, 8580999, 20610535]
ESR1 (Estrogen receptor) induces transcription of EGF [ExTRI, KEGG, KEGG-MEDICUS, PAZAR, RegNetwork, TRED, DoRothEA confidence A; PMID 10894157, 15075211, 19423651, 20889718, 8770893]
E2F1 (Transcription factor E2F1) induces transcription of EGF [GEREDB, PAZAR, RegNetwork, TRED, DoRothEA confidence A; PMID 19276347]
YY1 (Transcriptional repressor protein YY1) induces transcription of EGF [GEREDB, Pavlidis2021, TFactS; PMID 9687156]
Transcription factors without a cited paper, each induces transcription of EGF: ESR2 [KEGG-MEDICUS]
hsa-miR-199a* targets the mRNA of EGF [miRTarBase; PMID 32867783]
Cleavage at Leu1022 by CPM [HPRD; PMID 7615511, 8796265]
Binding partners, no direction known: EGF [HINT, HPRD, NetPath; PMID 11438527, 28988771, 9188692, 19531499, 3494473]; LMNA [HPRD, Lit-BM-17; PMID 16248985]; SOS2 [ACSN, NetPath; PMID 17673906, 19531499]; UBB [NetPath, Wang; PMID 19531499]

Intercellular roles and location: cell surface, cell surface ligand, extracellular, intracellular, ligand, plasma membrane transmembrane, secreted, transmembrane, transmembrane predicted
SIGNOR pathways: COVID-19 Causal Network; EGFR Signaling; Glioblastoma Multiforme; Non-small-cell lung cancer (NSCLC); Pancreatic ductal adenocarcinoma (PDA); SARS-CoV MAPK PERTURBATION
NetPath pathways: Epidermal growth factor receptor (EGFR)
SignaLink pathways: Receptor tyrosine kinase